Pathway figure: CASP-Model Sepsis Triggers Systemic Innate Immune Responses Revealed by the Systems-Level Signaling Pathways
Paper: CASP-Model Sepsis Triggers Systemic Innate Immune Responses Revealed by the Systems-Level Signaling Pathways. Hannan Ai, et al. Front Immunol. 2022;13:907646. PMC9238352, F3
Automatic matches of the figure's words to Homo sapiens gene names (unchecked): LBP, LEP, LAP, TLR2, CD14, TLR6, TOLLIP, TIRAP, MYC, TLR9, TLR3, CTSK, RAC1, REL, FADD, MYD88, PDC, TAB2, IRAK4, IRF3, NPB, TNF, CD40, CD86
Automatic matches of the figure's words to Mus musculus gene names (unchecked): Lbp, Lep, Tlr2, Cd14, Tlr6, Tollip, Tirap, Myc, Tlr9, Tlr3, Ctsk, Rac1, Rel, Fadd, Myd88, Pdc, Tab2, Irak4, tp, Irf3, Npb, ba, Tnf, Cd40, cdm, Ifna, Cd86

Caption: Comparison on the rendered Toll-like receptor signaling pathway (mmu04620). (A) GSE24327_A; (B) GSE24327_B; (C) GSE24327_C.
